Automatic matches of the figure's words to Homo sapiens gene names (unchecked): CTSD, VPS35, LRP6, BACE1, SLC4A11, CDK5, CTNNB1, TREM2, FUS

Caption: The Role of VPS35 in Neurodegenerative Diseases. (A) Mechanism of VPS35 D620N in PD. VPS35 D620N loses its ability to bind and transport M6P and LAMPs, leading to the accumulation of α-synuclein protein and the formation of Lewy bodies. Additionally, VPS35 D620N loses its capacity to bind and transport LRP6, resulting in the phosphorylation and degradation of β-catenin, which inhibits the Wnt/β-catenin signaling pathway and causes neuronal damage. (B) In AD, downregulation of VPS35 leads to the entry of APP into lysosomes in neurons, enhancing the production of Aβ. Simultaneously, it induces the phosphorylation and accumulation of Tau. In microglia, downregulation of VPS35 impairs TREM2-dependent endocytosis and autophagic flux of Aβ, causing further accumulation of Aβ and neuroinflammation. (C and D) Mechanisms of VPS35 in RGCD and ALS. Downregulation of VPS35 in both diseases results in neuronal dysfunction and degenerative changes
Paper: VPS35-Retromer: Multifunctional Roles in Various Biological Processes – A Focus on Neurodegenerative Diseases and Cancer. Xiaoyang Fan, et al. J Inflamm Res. 2025;18(NA). PMC11975009, F2
Pathway figure: VPS35 in Neurodegenerative Diseases
